MNXR119820: reaction in the MetaNetX namespace

Reaction: 2 S-adenosyl-L-homocysteine (MNXM1102167) + 3 CO2 (MNXM13) + 3,5-dimethylorsellinate (MNXM147761) + 4 CoA (MNXM727276) = acetyl-CoA (MNXM1104266) + 3 malonyl-CoA (MNXM1106093) + 2 S-adenosyl-L-methionine (MNXM1363767)
Mass and charge balanced.
Compounds:
- S-adenosyl-L-homocysteine (MNXM1102167; chebi:57856), C14H20N6O5S, charge 0, SMILES NC1=NC=NC2=C1N=CN2[C@@H]1O[C@H](CSCC[C@H]([NH3+])C(=O)[O-])[C@@H](O)[C@H]1O
- CO2 (MNXM13; chebi:16526), CO2, charge 0, SMILES O=C=O
- 3,5-dimethylorsellinate (MNXM147761; chebi:131856), C10H11O4, charge -1, SMILES CC1=C(O)C(C)=C(O)C(C(=O)[O-])=C1C
- CoA (MNXM727276; chebi:57287), C21H32N7O16P3S, charge -4, SMILES CC(C)(COP(=O)([O-])OP(=O)([O-])OC[C@H]1O[C@@H](N2C=NC3=C2N=CN=C3N)[C@H](O)[C@@H]1OP(=O)([O-])[O-])[C@@H](O)C(=O)NCCC(=O)NCCS
- acetyl-CoA (MNXM1104266; chebi:57288), C23H34N7O17P3S, charge -4, SMILES CC(=O)SCCNC(=O)CCNC(=O)[C@H](O)C(C)(C)COP(=O)([O-])OP(=O)([O-])OC[C@H]1O[C@@H](N2C=NC3=C2N=CN=C3N)[C@H](O)[C@@H]1OP(=O)([O-])[O-]
- malonyl-CoA (MNXM1106093; chebi:57384), C24H33N7O19P3S, charge -5, SMILES CC(C)(COP(=O)([O-])OP(=O)([O-])OC[C@H]1O[C@@H](N2C=NC3=C2N=CN=C3N)[C@H](O)[C@@H]1OP(=O)([O-])[O-])[C@@H](O)C(=O)NCCC(=O)NCCSC(=O)CC(=O)[O-]
- S-adenosyl-L-methionine (MNXM1363767; chebi:59789), C15H23N6O5S, charge 1, SMILES C[S+](CC[C@H]([NH3+])C(=O)[O-])C[C@H]1O[C@@H](N2C=NC3=C2N=CN=C3N)[C@H](O)[C@@H]1O
EC numbers: 2.3.1

The same reaction in each source database:
- MetaCyc RXN-16072: 2 S-adenosyl-L-methionine + acetyl-CoA + 3 malonyl-CoA => 3,5-dimethylorsellinate + 2 S-adenosyl-L-homocysteine + 3 CO2 + 4 coenzyme A
- Rhea 49628: 3 malonyl-CoA + acetyl-CoA + 2 S-adenosyl-L-methionine = 3,5-dimethylorsellinate + 2 S-adenosyl-L-homocysteine + 3 CO2 + 4 CoA
- ModelSEED rxn42512: 2 S-Adenosyl-L-methionine + Acetyl-CoA + 3 Malonyl-CoA = 4 CoA + 3 CO2 + 2 S-Adenosyl-homocysteine + 3,5-dimethylorsellinate
